RUNX3 regulates BCL2L11 (BIM) transcription

Organism: Homo sapiens
Source: Reactome R-HSA-8952158

In response to TGF-beta signaling, RUNX3, in cooperation with activated SMADs and FOXO3A, induces transcription of the pro-apoptotic gene BCL2L11 (BIM) (Wildey et al. 2003, Yano et al. 2006, Yamamura et al. 2006).
References, PMID: 16373335, 12637528, 16738314

Part of: Transcriptional regulation by RUNX3

Steps in order:

Step 1. RUNX3 binds the BCL2L11 (BIM) gene
BIM gene (BCL2L11) + FOXO3 + RUNX3:p-2S-SMAD3:p-2S-SMAD3:SMAD4 => RUNX3:p-2S-SMAD3:p-2S-SMAD3:SMAD4:FOXO3:BCL2L11 gene
Takes place in: nucleoplasm
In response to TGF-beta treatment, RUNX3 binds to Runx response elements in the promoter of the BCL2L11 (BIM) gene. The BCL2L11 promoter contains three Runx response elements, one SMAD-binding site, and a binding site for FOXO3 (FOXO3A). The SMAD binding site is needed for RUNX3-mediated upregulation of BCL2L11 transcription and was shown to bind SMAD3 (Wildey et al. 2003). FOXO3 can bind to the BCL2L11 promoter synergistically with RUNX3 and contribute to BCL2L11 stimulation (Yamamura et al. 2006).
Where:
  RUNX3:p-2S-SMAD3:p-2S-SMAD3:SMAD4 = complex of p-2S-SMAD3:p-2S-SMAD3:SMAD4, RUNX3
  p-2S-SMAD3:p-2S-SMAD3:SMAD4 = complex of SMAD4, 2 p-2S-SMAD3
  p-2S-SMAD3: with O-phospho-L-serine at 423, O-phospho-L-serine at 425
  RUNX3:p-2S-SMAD3:p-2S-SMAD3:SMAD4:FOXO3:BCL2L11 gene = complex of BIM gene (BCL2L11), FOXO3, RUNX3:p-2S-SMAD3:p-2S-SMAD3:SMAD4
References, PMID: 16373335, 12637528, 16738314
Follows, from another pathway: RUNX3 binds SMAD3 and SMAD4 (in RUNX3 regulates CDKN1A transcription)
Leads to: step 2

Step 2. BCL2L11 (BIM) gene transcription is stimulated by RUNX3
BIM gene (BCL2L11) [nucleoplasm] => BCL2L11 [cytosol]
Positive regulators: RUNX3:p-2S-SMAD3:p-2S-SMAD3:SMAD4:FOXO3:BCL2L11 gene [nucleoplasm] (active unit: RUNX3:CBFB, p-2S-SMAD3:p-2S-SMAD3:SMAD4, FOXO3)
In response to TGF-beta treatment, transcription factors RUNX3 (presumably in complex with CBFB), SMAD3 (presumably in complex with SMAD4) and FOXO3 (FOXO3A) bind to their corresponding response elements in the promoter of the pro-apoptotic BCL2L11 (BIM) gene, synergistically stimulating BCL2L11 transcription (Wildey et al. 2003, Yano et al. 2006, Yamamura et al. 2006).
References, PMID: 16373335, 12637528, 16738314

Participating genes (5): BCL2L11, FOXO3, RUNX3, SMAD3, SMAD4